mini-ykkC regulon
Nitrobacter winogradskyi Nb-255, RegPrecise 3

Biological process: Multidrug resistance
Regulator family: RF01068
Regulog: mini-ykkC - Rhizobiales
Regulator type: RNA regulatory element
Size: 1 genes in 1 operons
Method: comparative genomics reconstruction; positions are relative to the first gene's start codon

Regulated operons:
- ykkc. Element: CGGAAGGACGACCTT... at -55 (score 38.1). Genes: ykkc (Nwi_2028): Quaternary ammonium compound-resistance protein sugE.
